A pathway in Mus musculus.

Interactions (the order is not curated; it follows the arrows of the diagram):
1. Trpc4ap leads to Traf2
2. Trpc4ap leads to Tradd
3. Trpc4ap -- Ptk2
4. Traf2 -- Traf1
5. Traf1 -- Birc2 (promoted by Tnfrsf1b)
6. Traf1 leads to Flna
7. Traf1 leads to Peg3
8. Traf1 leads to Chuk:Ikbkb:Ikbkg complex
9. Traf1 leads to Birc3
10. Traf1 leads to Birc2
11. Birc2 leads to Traf2
12. Birc2 leads to Pias3
13. Map3k3 -- Bag4
14. Bag4 leads to Gab1
15. Map3k1 leads to Ripk1
16. Map3k1 leads to Rpl4
17. Map3k1 leads to RPS13
18. Map3k1 leads to Cdc37
19. Map3k1 leads to Hsp90aa1
20. Map3k1 leads to RPL30
21. Map3k1 leads to Hsp90ab1
22. Map3k1 -- Map3k7ip1 (Tab1)
23. Map3k1 leads to Fkbp5
24. Ripk1 leads to Traf3
25. Ripk1 leads to Tradd
26. Ripk1 leads to Ripk3
27. Ripk1 leads to Traf2
28. Ripk1 leads to Traf1
29. Ripk1 leads to Ptk2
30. Ripk1 leads to Hsp90aa1
31. Ripk1 leads to Map3k3
32. Ripk1 leads to Ikbkg
33. Ripk1 leads to Zfand5
34. Ripk1 leads to Rnf216
35. Tradd leads to Traf1
36. Tradd leads to Stat1
37. Ripk3 leads to Ripk1
38. Ripk3 leads to Traf2
39. Ripk1 leads to Ripk1
40. Traf2 leads to Alpl
41. Traf2 leads to Tnfrsf8
42. Traf2 -- Fadd
43. Traf2 leads to Cav1 (promoted by Tnfrsf1b, Tradd)
44. Traf2 leads to Ripk1
45. Traf2 leads to Tifa
46. Traf2 leads to Map3k7ip3 (Tab3)
47. Traf2 leads to Tank
48. Traf2 leads to Tbk1
49. Traf2 leads to Pkn1
50. Traf2 leads to Cyld
51. Traf2 leads to Map3k7ip1 (Tab1)
52. Traf2 leads to Map3k7ip2 (Tab2)
53. Traf2 leads to Nr2c2
54. Alpl leads to Traf3
55. Map3k7ip3 (Tab3) leads to Traf6
56. Map3k7ip3 (Tab3) leads to Traf2 (promoted by Nr2c2)
57. Map3k7ip3 (Tab3) leads to Nr2c2
58. Traf6 leads to Psmb5
59. Traf6 leads to Psmc1
60. Traf6 leads to Psmc2
61. Traf6 leads to Psmc3
62. Traf6 leads to Psmd1
63. Traf6 leads to Psmd3
64. Traf6 leads to Psmd7
65. Traf6 leads to Psmd12
66. Traf6 leads to Psmd13
67. Traf6 leads to Kcnq1
68. Traf6 leads to Psmd6
69. Nr2c2 leads to Map3k7ip3 (Tab3)
70. Tank leads to Traf3
71. Tbk1 leads to Tank
72. Tbk1 leads to Eif4a3
73. Tbk1 leads to Tbk1
74. Tbk1 -- Tbk1
75. Cyld leads to Traf6
76. Cyld leads to Ikbkg
77. Ikbkg leads to Hsp90ab1
78. Ikbkg leads to Chuk
79. Ikbkg leads to Txlna
80. Ikbkg -- Tnfaip3
81. Ikbkg leads to Tnfaip3
82. Ikbkg leads to Nfkb1
83. Chuk leads to Cdc37
84. Chuk leads to Fkbp5
85. Chuk leads to Rela
86. Fkbp5 leads to Cdc37
87. Fkbp5 leads to Hsp90aa1
88. Fkbp5 -- Map3k7ip1 (Tab1)
89. Fkbp5 leads to Chuk
90. Map3k7ip1 (Tab1) -- Map3k14
91. Map3k14 leads to Alpl
92. Map3k14 leads to Traf3
93. Map3k14 leads to Traf5
94. Map3k14 leads to Traf6
95. Map3k14 leads to Traf2
96. Rela leads to Nfkbib
97. Tnfaip3 leads to Traf1
98. Tnfaip3 leads to Ripk1
99. Tnfaip3 leads to Ptpn11
100. Map3k7ip2 (Tab2) leads to Traf6
101. Map3k7ip2 (Tab2) leads to Map3k7ip3 (Tab3)
102. Map3k7ip2 (Tab2) -- Ube2i
103. Nr2c2 leads to Cul1
104. Zfand5 leads to Traf6
105. Tbk1 leads to Hsp90ab1
106. Map3k8 -- Pebp1
107. Cops3 leads to Chuk
108. Gsk3b leads to Hsp90ab1
109. Ikbkb -- Gsk3b
110. Ikbkb leads to Chuk
111. Glg1 leads to Nfkbib
112. Ikbke leads to Ktn1
113. Ikbke leads to Cdc37
114. Wdr68 (Dcaf7) leads to Csnk2a2
115. Nfkb2 leads to Tnip2
116. Nfkb2 leads to Ddx3x
117. Nfkb2 leads to Unc5cl
118. Crebbp leads to Nfkbia
119. Nfkb1 leads to Nfkb1
120. Nfkb1 -- Nfkb1
121. Nfkb1 leads to Rela
122. Nfkb1 leads to Nfkbia
123. Rela -- Smarca4
124. Nfkbia leads to Rel
125. Rel leads to Rel (dashed line)
126. Relb leads to Rela
127. Hdac2 leads to Hdac1
128. Hdac2 leads to Rnf25
129. Papola leads to Nfkbib
130. Akap8 leads to MCC
131. Akap8 leads to Polr1c
132. Bcl3 leads to KPNA2
133. Usp2 leads to Nkiras2
134. Actl6a leads to Polr1d
135. Actl6a leads to Polr1a
136. UBCH5B leads to Unc5cl
137. UBCH5B -- UBCH5B
138. Nfkbiz -- Nfkbiz
139. Ppp1r13l leads to Tnip2
140. Ppp1r13l leads to Gm10774
141. Ppp1r13l leads to Cd3eap (Polr1g)
142. Tnfrsf1a leads to Birc2:Traf2:Ripk1:Tradd complex
143. Tnfrsf1a leads to Trpc4ap
144. Tnfrsf1a leads to Traf2
145. Tnfrsf1a leads to Dap
146. Tnfrsf1a leads to Bag4
147. Tnfrsf1a leads to Nsmaf
148. Tnfrsf1a leads to Ptk2
149. Tnfrsf1a leads to Fancd2
150. Tnfrsf1a leads to Stat1
151. Tnfrsf1a leads to Ube2i
152. Tnfrsf1b leads to Traf2:Birc3:Traf1 complex
153. Tnfrsf1b leads to Stat1
154. Tnfrsf1b leads to Fancd2
155. Tnfrsf11a leads to Traf6
156. Tnfrsf11a leads to Traf2
157. Traf4 leads to RPS6KB1
158. Traf4 leads to Traf4 (dashed line)
159. Ripk2 leads to Traf1
160. Cflar leads to Fadd
161. Cflar leads to Traf1
162. Cflar leads to Casp3
163. Traip leads to Traf2
164. Traip leads to Traf1
165. Traip leads to Cyld
166. Casp8 leads to Ripk1
167. Casp8 leads to Ripk1:Traf2:Fadd:Tradd complex
168. Casp8 leads to Traf1
169. Casp8 leads to Map3k14
170. Gnb2l1 (Rack1) leads to Nsmaf
171. Cradd leads to Ripk1
172. Cradd leads to Casp2
173. Casp8ap2 leads to Traf2
174. Casp7 leads to Tnfrsf1a
175. Map3k3 leads to Map2k5
176. Prkcz -- Rnf216
177. Prkaca -- Rnf216
178. Nfkbie leads to Rel
179. Nfkbie leads to Rela
180. Nfkbie -- Nfkbie

Also drawn, without a connecting line: CASP10; Gene Symbol; Gene; CSNK2A1

Genes and proteins (184): G3bp2, Nkiras1, Fbl, Nfkbib, Hsp90ab1, Rps6kb1, Elp1, Iqgap2, Rnf25, Casp2, Ikbke, Ktn1, Mcc, Relb, Kpna3, Ikbkg, Cav1, Glg1, Map3k1, Psmc1, Psmc3, Capn3, Map3k8, Commd1, Akt1, Csnk2b, Ywhae, Polr1c, Fbxw11, Gm4596, Pdcd2, Hsp90aa1, Gsk3b, Tnf, Cul1, Actl6a, Ripk1, Rela, Dcaf7, Psmd12, Tifa, Tnfrsf1b, Traf4, Cradd, Ppp2ca, Csnk2a1, Traf2, Kpna6, Nfkbiz, Rpl4, Nfkbia, Ube2i, Cops3, Cyld, Zfand5, Polr2h, Birc2, Ywhah, Txlna, Traf6, Tab2, Psmd1, Ripk3, Psmd7, Traf3, Tnfrsf8, Nlrp4e, Fadd, Btrc, Nfkb1, Tnfrsf1a, Mcm5, Map2k5, Nkiras2, Flna, Peg3, Hdac2, Polr1e, Tank, Ywhaz, Map3k14, Gtf2i, Fkbp5, Rps13, Rpl30, Traf5, Ccar2, Casp3, Ywhag, Ppp1r13l, Tbk1, Tnip1, Rpl8, Bag4, Nfkb2, Rps6ka5, Smarcb1, Rack1, Nfkbie, Map3k2, Tnip2, Mtif2, Rel, Chuk, Smarcc2, Akt2, Casp8ap2, Tnfrsf11a, Polr1d, Tnfaip3, Ywhab, Faf1, Smarce1, Pml, Cflar, Ripk2, Azi2, Casp8, Birc3, Traip, Usp2, Skp1, Ikbkb, Cdc37, Dpf2, Hspb1, Tab3, Traf1, Eif4a3, Smarca4, Unc5cl, Gab1, Hdac1, Psmd13, Pebp1, Fancd2, Pias3, Kcnq1, Map3k3, Prkaca, Crebbp, Psmc2, Polr1g, Src, Hdac6, Prkcz, Cdc34, Mcm7, Pkn1, Rnf216, Smarcc1, Sumo1, Nsmaf, Rps11, Ptk2, Alpl, Tradd, Polr1a, Bcl3, Nr2c2, Bcl7a, Csnk2a2, Psmd3, Psmd6, Gm10774, Casp7, Rasal2, Polr1b, Usp11, Mark2, Akap8, Papola, Stat1, Kpna2, Ddx3x, Rpl6, Pfdn2, Dap, Lrpprc, Ptpn11, Gm2423, Trpc4ap, Psmb5, Tab1

This is the pathway: TNF-alpha NF-kB signaling pathway
Mus musculus pathway, WikiPathways WP246
This pathway was inferred from Homo sapiens pathway WP231(r28972)] with a 91% conversion rate.
Classified as: tumor necrosis factor mediated signaling pathway

NetPath 9 ; cellmap:9 - TNF-alpha/NF-kB Signaling Pathway This cancer signaling pathway is available at Cancer Cell Map (http://cancer.cellmap.org) and NetPath (http://www.netpath.org) and is part of a collaborative project between the Computational Biology Center at Memorial Sloan-Kettering Cancer Center (http://cbio.mskcc.org), PandeyLab at Johns Hopkins University (http://pandeylab.igm.jhmi.edu) and Institute of Bioinformatics (http://www.ibioinformatics.org).  If you use this pathway, please cite the Cancer Cell Map and NetPath websites until the pathway is published.

Diagram labels: Accession Number: NetPath 9; cellmap:9; Receptor; Ligand; Molecule in the pathway; Proteins in a complex interaction; Enzyme complex; Molecular association; (Protein-protein interaction); Reaction through unknown mechanisms/molecules; Autophosphorylation; Acetylation; Deacetylation; Glycosylation; Methylation; Demethylation; Palmitoylation; Phosphorylation; Sumoylation; Desumoylation; Ubiquitination; Activation; Inhibition; Recruitment; Control; Translocation; CY ->NU; Cytoplasm; Extracellular; Endosome; Endoplasmic reticulum; Golgi apparatus; Mitochondrion; Nucleus; Plasma membrane